Ceramide contributes to pathogenesis and may be targeted for therapy in VCP inclusion body myopathy
Ceramide contributes to pathogenesis and may be targeted for therapy in VCP inclusion body myopathy. Lan Weiss, et al. Hum Mol Genet. 2020 Dec 15;29(24):3945-3953. PMC8485215, F1

De novo synthesis of ceramide and the degradation pathway. (A) The de novo pathway produce ceramide from the condensation of palmitate and serine, which is catalyzed by the serine palmitoyl-Co A synthase/serine palmitoyltransferase (SPT). This reaction is known to be the rate-limiting step of the de novo pathway, and selective inhibitors for the SPT, Myriocin, L-cycloserine and ARN14494, reduce the biosynthesis of ceramide. The product of SPT, 3-keto-dihydrosphingosine/3-keto-sphinganine, is reduced to dihydrosphingosine/sphinganine, which is followed by an acylation reaction to produce dihydroceramide. Finally, ceramide is produced by the catalysis of dihydroceramide desaturase. Ceramide is inactivated by the enzyme ceramidase, an enzyme that is selectively inhibited by the compound ARN082. (B) Chemical structure of the myriocin, L-cycloserine and ARN14494.

Possible Mus musculus genes, matched automatically to the figure's text: Spt, oh, Por
